Organism: Homo sapiens

Components:
1. UGT2B7 (UDP-glucuronosyltransferase 2B7, UniProt P16662)
2. UGT1A1 (UDP-glucuronosyltransferase 1A1, UniProt P22309-2)

EC: 2.4.1.17
Rhea reactions: RHEA:21032, RHEA:52880, RHEA:53004, RHEA:63720
Evidence: physical interaction evidence used in manual assertion (ECO:0000353); intact:EBI-48419419
References: PMID 27857056

Complex: UDP-glucuronosyltransferase 1A1 complex, UGT1A1-2-UGT2B7 variant
Complex Portal accession: CPX-8563

Membrane-bound UDP-glucuronosyltransferase present in the endoplasmic reticulum that catalyzes the transfer of glucuronic acid to hydroxyl, carboxyl, or amine group compounds. Required for the biotransformation of lipophilic xenobiotics, increasing the conjugated metabolite's water solubility and facilitating excretion into either the urine or bile. The UGT1A1-2-UGT2B7-1 heteromer has a lower activity than the UGT1A1-1-UGT2B7-1 heteromer (CPX-8557) due to a dominant negative effect of the inactive UGT1A1-2 isoform.

Gene Ontology: endoplasmic reticulum membrane (GO:0005789); glucuronosyltransferase activity (GO:0015020); catalytic complex (GO:1902494)